MIIP (migration and invasion inhibitory protein)
Homo sapiens, PhosphoSitePlus regulatory sites

Protein type: Motility/polarity/chemotaxis
UniProt: Q5JXC2

Modified sites with a known effect (1):
- S303 phosphorylation: YHIHRRKsFDASDTL | domain MIIP | function: molecular association, regulation | process: cell motility, induced; transcription, induced | protein binding: NFkB-p65 (induced) | note: tumor metastasis | PMID 29038521
